Pathway: 7-cyano-7-deazaguanine biosynthesis
Organism: Rickettsia canadensis (strain McKiel)

Class: Purine metabolism

Member: 7-cyano-7-deazaguanine synthase, gene queC (A1E_04610), UniProt A8EZR4, EC 6.3.4.20
  7-carboxy-7-carbaguanine + NH4(+) + 2 ATP => 7-cyano-7-carbaguanine + 2 AMP + 2 diphosphate + 2 H(+) [RHEA:27982]
  7-carboxy-7-carbaguanine + ATP + H(+) => 7-carboxyadenylyl-7-carbaguanine + diphosphate [RHEA:85175]
  7-carboxyadenylyl-7-carbaguanine + NH4(+) => 7-amido-7-carbaguanine + AMP + 2 H(+) [RHEA:85179]
  7-amido-7-carbaguanine + ATP => 7-iminomethyladenylyl-7-carbaguanine + diphosphate [RHEA:85183]
  7-iminomethyladenylyl-7-carbaguanine => 7-cyano-7-carbaguanine + AMP + H(+) [RHEA:85187]
  Cofactors: Zn(2+)
  Evidence for the pathway: by sequence model
